Compound: D-Hexose
KEGG compound C00738
Also called: Hexose

Properties
Formula: C6H12O6
Exact mass: 180.0634
Mol weight: 180.16

Reactions
ATP + D-Hexose <=> ADP + D-Hexose 6-phosphate (R02848, EC 2.7.1.1)
ITP + D-Hexose <=> IDP + D-Hexose 6-phosphate (R02849, EC 2.7.1.1)
dATP + D-Hexose <=> dADP + D-Hexose 6-phosphate (R02850, EC 2.7.1.1)
Phosphoramidate + D-Hexose <=> Ammonia + alpha-D-Hexose 1-phosphate (R03148, EC 2.7.1.62)
Acyl phosphate + D-Hexose <=> Carboxylate + D-Hexose phosphate (R03841, EC 2.7.1.61)

Comment
Generic compound in reaction hierarchy

Cross-references
PubChem: 4001
ChEBI: 18133 4194
J-GLOBAL: J1.257.525D
